A drug

[Properties]
Component: Pueraria root, Ephedra herb, Jujube, Cnidium rhizome, Magnolia flower, Glycyrrhiza, Peony root, Ginger, (Cinnamon bark | Cinnamon branch)

[Efficacy]
Anti-inflammatory, Pus discharge

This drug is Kakkontokasenkyushin'i extract (JP18).
KEGG drug D06928
Also called: Kakkontokasenkyushin'i

[Classification]
Therapeutic category of drugs in Japan > 5  Crude drugs and Chinese medicine formulations > 52  Traditional Chinese medicines > 520  Traditional Chinese medicines > 5200  Traditional Chinese medicines
Classification of Japanese OTC drugs > Kampo preparations > 78 Kampo formulas (210 formulas)
Risk category of Japanese OTC drugs > Second-class OTC drugs > TCM formulas > Kakkontokasenkyushin'i
Traditional Chinese Medicine in Japan > Formulas > Diaphoretic formulas > Diaphoretic dformulas pungent in flavor and warm in property
Traditional Chinese Medicine in Japan > Formulas > Formulas for pus discharge > Formulas for pus discharge
Traditional Chinese Medicine in Japan > Formulas > Other formulas > Formulas for treating rhinitis and sinusitis
Drugs listed in the Japanese Pharmacopoeia > Crude drugs

[Comment]
Therapeutic category: 5200
Product: D06928<JP>

[Cross-references]
PubChem: 51091270
» Japanese version   » Back
